ModelSEED biochemistry: reactions without an EC number (Primary Database) (part 80 of 108)

21104 reactions.

S-Adenosyl-L-methionine + N(6)-methyl-L-lysyl(4)-[histone H3] <=> S-Adenosyl-homocysteine + H+ + N(6),N(6)-dimethyl-L-lysyl(4)-[histone H3]
  60268, rxn54836; Rhea 60268, 60269, 60270, 60271; not balanced as written (CPDFORMERROR)
S-Adenosyl-L-methionine + N(6),N(6)-dimethyl-L-lysyl(4)-[histone H3] <=> S-Adenosyl-homocysteine + H+ + N(6),N(6),N(6)-trimethyl-L-lysyl(4)-[histone H3]
  60272, rxn54837; Rhea 60272, 60273, 60274, 60275; not balanced as written (CPDFORMERROR)
3 S-Adenosyl-L-methionine + L-lysyl(9)-[histone H3] <=> 3 S-Adenosyl-homocysteine + 3 H+ + N(6),N(6),N(6)-trimethyl-L-lysyl(9)-[histone H3]
  60276, rxn54838; Rhea 60276, 60277, 60278, 60279; not balanced as written (CPDFORMERROR)
S-Adenosyl-L-methionine + L-lysyl(9)-[histone H3] <=> S-Adenosyl-homocysteine + H+ + N(6)-methyl-L-lysyl(9)-[histone H3]
  60280, rxn54839; Rhea 60280, 60281, 60282, 60283; not balanced as written (CPDFORMERROR)
S-Adenosyl-L-methionine + N(6)-methyl-L-lysyl(9)-[histone H3] <=> S-Adenosyl-homocysteine + H+ + N(6),N(6)-dimethyl-L-lysyl(9)-[histone H3]
  60284, rxn54840; Rhea 60284, 60285, 60286, 60287; not balanced as written (CPDFORMERROR)
S-Adenosyl-L-methionine + N(6),N(6)-dimethyl-L-lysyl(9)-[histone H3] <=> S-Adenosyl-homocysteine + H+ + N(6),N(6),N(6)-trimethyl-L-lysyl(9)-[histone H3]
  60288, rxn54841; Rhea 60288, 60289, 60290, 60291; not balanced as written (CPDFORMERROR)
3 S-Adenosyl-L-methionine + L-lysyl(27)-[histone H3] <=> 3 S-Adenosyl-homocysteine + 3 H+ + N(6),N(6),N(6)-trimethyl-L-lysyl(27)-[histone H3]
  60292, rxn54842; Rhea 60292, 60293, 60294, 60295; not balanced as written (CPDFORMERROR)
S-Adenosyl-L-methionine + L-lysyl(27)-[histone H3] <=> S-Adenosyl-homocysteine + H+ + N(6)-methyl-L-lysyl(27)-[histone H3]
  60296, rxn54843; Rhea 60296, 60297, 60298, 60299; not balanced as written (CPDFORMERROR)
S-Adenosyl-L-methionine + N(6)-methyl-L-lysyl(27)-[histone H3] <=> S-Adenosyl-homocysteine + H+ + N(6),N(6)-dimethyl-L-lysyl(27)-[histone H3]
  60300, rxn54844; Rhea 60300, 60301, 60302, 60303; not balanced as written (CPDFORMERROR)
S-Adenosyl-L-methionine + N(6),N(6)-dimethyl-L-lysyl(27)-[histone H3] <=> S-Adenosyl-homocysteine + H+ + N(6),N(6),N(6)-trimethyl-L-lysyl(27)-[histone H3]
  60304, rxn54845; Rhea 60304, 60305, 60306, 60307; not balanced as written (CPDFORMERROR)
2 S-Adenosyl-L-methionine + L-lysyl(36)-[histone H3] <=> 2 S-Adenosyl-homocysteine + 2 H+ + N(6),N(6)-dimethyl-L-lysyl(36)-[histone H3]
  60308, rxn54846; Rhea 60308, 60309, 60310, 60311; not balanced as written (CPDFORMERROR)
S-Adenosyl-L-methionine + L-lysyl(36)-[histone H3] <=> S-Adenosyl-homocysteine + H+ + N(6)-methyl-L-lysyl(36)-[histone H3]
  60312, rxn54847; Rhea 60312, 60313, 60314, 60315; not balanced as written (CPDFORMERROR)
S-Adenosyl-L-methionine + N(6)-methyl-L-lysyl(36)-[histone H3] <=> S-Adenosyl-homocysteine + H+ + N(6),N(6)-dimethyl-L-lysyl(36)-[histone H3]
  60316, rxn54848; Rhea 60316, 60317, 60318, 60319; not balanced as written (CPDFORMERROR)
S-Adenosyl-L-methionine + N(6),N(6)-dimethyl-L-lysyl(36)-[histone H3] <=> S-Adenosyl-homocysteine + H+ + N(6),N(6),N(6)-trimethyl-L-lysyl(36)-[histone H3]
  60320, rxn54849; Rhea 60320, 60321, 60322, 60323; not balanced as written (CPDFORMERROR)
3 S-Adenosyl-L-methionine + L-lysyl(36)-[histone H3] <=> 3 S-Adenosyl-homocysteine + 3 H+ + N(6),N(6),N(6)-trimethyl-L-lysyl(36)-[histone H3]
  60324, rxn54850; Rhea 60324, 60325, 60326, 60327; not balanced as written (CPDFORMERROR)
3 S-Adenosyl-L-methionine + L-lysyl(79)-[histone H3] <=> 3 S-Adenosyl-homocysteine + 3 H+ + N(6),N(6),N(6)-trimethyl-L-lysyl(79)-[histone H3]
  60328, rxn54851; Rhea 60328, 60329, 60330, 60331; not balanced as written (CPDFORMERROR)
S-Adenosyl-L-methionine + L-lysyl(79)-[histone H3] <=> S-Adenosyl-homocysteine + H+ + N(6)-methyl-L-lysyl(79)-[histone H3]
  60332, rxn54852; Rhea 60332, 60333, 60334, 60335; not balanced as written (CPDFORMERROR)
S-Adenosyl-L-methionine + N(6)-methyl-L-lysyl(79)-[histone H3] <=> S-Adenosyl-homocysteine + H+ + N(6),N(6)-dimethyl-L-lysyl(79)-[histone H3]
  60336, rxn54853; Rhea 60336, 60337, 60338, 60339; not balanced as written (CPDFORMERROR)
S-Adenosyl-L-methionine + N(6),N(6)-dimethyl-L-lysyl(79)-[histone H3] <=> S-Adenosyl-homocysteine + H+ + N(6),N(6),N(6)-trimethyl-L-lysyl(79)-[histone H3]
  60340, rxn54854; Rhea 60340, 60341, 60342, 60343; not balanced as written (CPDFORMERROR)
S-Adenosyl-L-methionine + L-lysyl(20)-[histone H4] <=> S-Adenosyl-homocysteine + H+ + N(6)-methyl-L-lysyl(20)-[histone H4]
  60344, rxn54855; Rhea 60344, 60345, 60346, 60347; not balanced as written (CPDFORMERROR)
S-Adenosyl-L-methionine + N(6)-methyl-L-lysyl(20)-[histone H4] <=> S-Adenosyl-homocysteine + H+ + N(6),N(6)-dimethyl-L-lysyl(20)-[histone H4]
  60348, rxn54856; Rhea 60348, 60349, 60350, 60351; not balanced as written (CPDFORMERROR)
O2 + 2-Heptyl-3-hydroxy-quinolone => H+ + CO + N-octanoylanthranilate
  60352, rxn54857; Rhea 60352, 60353, 60354, 60355
H2O + N-octanoylanthranilate <=> H+ + Anthranilate + octanoate
  60356, rxn54858; Rhea 60356, 60357, 60358, 60359
FMNH2 + dehydro coenzyme F420-0 => FMN + Coenzyme F420-0
  60360, rxn54859; MetaCyc RXN-20703; Rhea 60360, 60361, 60362, 60363
H2O + Fe(III)-di(C-5-deoxy-beta-D-glucosyl)-enterobactin <=> H+ + Fe(III)-{N-(2,3-dihydroxybenzoyl)-L-seryl-[N-(C-5-[deoxy-beta-D-glucosyl]-2,3-dihydroxybenzoyl)-L-serine]2}
  60388, rxn54862; MetaCyc RXN-20021; Rhea 60388, 60389, 60390, 60391
H2O + Fe(III)-C-5-deoxy-beta-D-glucosyl-enterobactin <=> H+ + Fe(III)-{di[N-(2,3-dihydroxybenzoyl)-L-seryl]-N-(C-5-[deoxy-beta-D-glucosyl]-2,3-dihydroxybenzoyl)-L-serine}
  60392, rxn54863; MetaCyc RXN-20022; Rhea 60392, 60393, 60394, 60395
H2O + 2 H+ + Fe(III)-{N-(2,3-dihydroxybenzoyl)-L-seryl-[N-(C-5-[deoxy-beta-D-glucosyl]-2,3-dihydroxybenzoyl)-L-serine]2} <=> 2,3-Dihydroxy-N-benzoyl-L-serine + Fe(III)-[N-(C-5-[deoxy-beta-D-glucosyl]-2,3-dihydroxybenzoyl)-L-serine]2
  60396, rxn54864; Rhea 60396, 60397, 60398, 60399
H2O + 2 H+ + Fe(III)-{N-(2,3-dihydroxybenzoyl)-L-seryl-[N-(C-5-[deoxy-beta-D-glucosyl]-2,3-dihydroxybenzoyl)-L-serine]2} <=> Fe(III)-{N-(2,3-dihydroxybenzoyl)-L-seryl-N-(C-5-[deoxy-beta-D-glucosyl]-2,3-dihydroxybenzoyl)-L-serine} + N-(C-5-[deoxy-beta-D-glucosyl]-2,3-dihydroxybenzoyl)-L-serine
  60400, rxn54865; MetaCyc RXN-20010; Rhea 60400, 60401, 60402, 60403
H2O + 2 H+ + Fe(III)-{di[N-(2,3-dihydroxybenzoyl)-L-seryl]-N-(C-5-[deoxy-beta-D-glucosyl]-2,3-dihydroxybenzoyl)-L-serine} <=> 2,3-Dihydroxy-N-benzoyl-L-serine + Fe(III)-{N-(2,3-dihydroxybenzoyl)-L-seryl-N-(C-5-[deoxy-beta-D-glucosyl]-2,3-dihydroxybenzoyl)-L-serine}
  60404, rxn54866; MetaCyc RXN-20008; Rhea 60404, 60405, 60406, 60407
H2O + Fe(III)-[N-(C-5-[deoxy-beta-D-glucosyl]-2,3-dihydroxybenzoyl)-L-serine]2 <=> Fe(III)-[N-(C-5-[deoxy-beta-D-glucosyl]-2,3-dihydroxybenzoyl)-L-serine] + N-(C-5-[deoxy-beta-D-glucosyl]-2,3-dihydroxybenzoyl)-L-serine
  60408, rxn54867; Rhea 60408, 60409, 60410, 60411
H2O + monoglucosyl-enterobactin => H+ + [N-(2,3-dihydroxybenzoyl)-L-seryl]2-N-(C-5-[deoxy-beta-D-glucosyl]-2,3-dihydroxybenzoyl)-L-serine
  60412, rxn54868; MetaCyc RXN-20007; Rhea 60412, 60413, 60414, 60415
H2O + diglucosyl-enterobactin => H+ + N-(2,3-dihydroxybenzoyl)-L-seryl-[N-(C-5-[deoxy-beta-D-glucosyl]-2,3-dihydroxybenzoyl)-L-serine]2
  60416, rxn54869; MetaCyc RXN-20003; Rhea 60416, 60417, 60418, 60419
H2O + triglucosyl-enterobactin => H+ + [N-(C-5-[deoxy-beta-D-glucosyl]-2,3-dihydroxybenzoyl)-L-serine]3
  60420, rxn54870; MetaCyc RXN-20014; Rhea 60420, 60421, 60422, 60423
H2O + Farnesyldiphosphate => PPi + valerianol
  60424, rxn54871; MetaCyc RXN-20455; Rhea 60424, 60425, 60426, 60427
CBGA + Sulfur-Acceptors <=> 2 H+ + 5-hydroxy-2-methyl-2-(4-methylpent-3-enyl)-7-pentyl-chromene-6-carboxylic acid + Donor-H2
  60432, rxn54872; Rhea 60432, 60433, 60434, 60435; not balanced as written (CI:2)
H2O + R-S-Cysteinylglycine <=> Glycine + S-Alkyl-L-cysteine
  60444, rxn54873; Rhea 60444, 60445, 60446, 60447
H2O + R-S-Glutathione <=> Glycine + S-Substituted-Glutamyl-Cysteine
  60448, rxn54874; Rhea 60448, 60449, 60450, 60451
Isethionate => Acetaldehyde + Sulfite
  60452, rxn54875; MetaCyc RXN-20702; Rhea 60452, 60453, 60454, 60455
ATP + UTP <=> 2 PPi + 3',3'-cUAMP
  60456, rxn54876; Rhea 60456, 60457, 60458, 60459
2 ATP + GTP <=> 3 PPi + cyclic AMP-AMP-GMP
  60476, rxn54881; Rhea 60476, 60477, 60478, 60479
2 UTP <=> 2 PPi + c-di-UMP
  60480, rxn54882; Rhea 60480, 60481, 60482, 60483
CTP + UTP <=> 2 PPi + cyclic CMP-UMP
  60484, rxn54883; Rhea 60484, 60485, 60486, 60487
Inositol 3-phosphate + a CDP-1,2-diacyl-sn-glycerol <=> CMP + H+ + 1-Phosphatidyl-1D-myo-inositol 3-phosphate
  60504, rxn54884; Rhea 60504, 60505, 60506, 60507
S-Adenosyl-L-methionine + a guanosine in mRNA <=> S-Adenosyl-homocysteine + an N(7)-methylguanosine in mRNA
  60508, rxn54885; Rhea 60508, 60509, 60510, 60511; not balanced as written (CPDFORMERROR)
S-Adenosyl-L-methionine + a guanosine in miRNA <=> S-Adenosyl-homocysteine + an N(7)-methylguanosine in miRNA
  60512, rxn54886; Rhea 60512, 60513, 60514, 60515; not balanced as written (CPDFORMERROR)
L-Tryptophan <=> D-Tryptophan
  60516, rxn54887; Rhea 60516, 60517, 60518, 60519
2 H2O + L-cystine-bis-glycine <=> 2 Glycine + L-Cystine
  60520, rxn54888; Rhea 60520, 60521, 60522, 60523
S-Adenosyl-L-methionine + 5-hydroxyuridine(34) in tRNA <=> S-Adenosyl-homocysteine + H+ + 5-methoxyuridine(34) in tRNA
  60524, rxn54889; Rhea 60524, 60525, 60526, 60527; not balanced as written (CPDFORMERROR)
uridine(35) in tRNA(Tyr) <=> pseudouridine(35) in tRNA(Tyr)
  60556, rxn54890; Rhea 60556, 60557, 60558, 60559; not balanced as written (CPDFORMERROR)
S-Adenosyl-L-methionine + L-methionyl-[protein] <=> S-Adenosyl-homocysteine + S-methyl-L-methionyl-[protein]
  60560, rxn54891; Rhea 60560, 60561, 60562, 60563; not balanced as written (CPDFORMERROR)
ATP + 2-Deoxy-D-glucose <=> ADP + H+ + 2-Deoxy-D-glucose 6-phosphate
  60564, rxn54892; dG'0 -3.8 +/- 1.5 kcal/mol (dGPredictor); Rhea 60564, 60565, 60566, 60567
N-acetyl-L-tryptophan <=> N-Acetyl-D-tryptophan
  60568, rxn54893; dG'0 0.0 +/- 0.0 kcal/mol (eQuilibrator); Rhea 60568, 60569, 60570, 60571
CoM + methyl-Co(III)-[tetramethylammonium-specific corrinoid protein] <=> H+ + Methyl CoM + Co(I)-[tetramethylammonium-specific corrinoid protein]
  60576, rxn54894; Rhea 60576, 60577, 60578, 60579; not balanced as written (CPDFORMERROR)
O2 + Linoleate + reduced [NADPH--hemoprotein reductase] <=> H2O + H+ + 18-hydroxylinoleic acid + oxidized [NADPH--hemoprotein reductase]
  60580, rxn54895; Rhea 60580, 60581, 60582, 60583; not balanced as written (CPDFORMERROR)
1-14:0-2-lysophosphatidylcholine <=> Choline + 1-tetradecanoyl-sn-glycero-2,3-cyclic phosphate
  60604, rxn54896; Rhea 60604, 60605, 60606, 60607
1-acyl-sn-glycero-3-phosphoethanolamine (n-C14:0) <=> Aminoethanol + 1-tetradecanoyl-sn-glycero-2,3-cyclic phosphate
  60608, rxn54897; Rhea 60608, 60609, 60610, 60611
1-octanoyl-sn-glycero-3-phosphocholine <=> Choline + 1-octanoyl-sn-glycero-2,3-cyclic phosphate
  60612, rxn54898; Rhea 60612, 60613, 60614, 60615
N-dodecanoyl-heptadecasphing-4-enine-1-phosphoethanolamine <=> Aminoethanol + N-dodecanoyl-heptadecasphing-4-enine-1,3-cyclic phosphate
  60616, rxn54899; Rhea 60616, 60617, 60618, 60619
N-hexanoyl-sphing-4-enine-1-phosphocholine <=> Choline + N-(hexanoyl)-sphing-4-enine-1,3-cyclic phosphate
  60620, rxn54900; Rhea 60620, 60621, 60622, 60623
2 H2O + 1,2-(9Z-octadecenoyl)-sn-glycero-3-phosphoethanolamine => 2 H+ + 2 Oleate + Glycerophosphoethanolamine
  60624, rxn54901; Rhea 60624, 60625, 60626, 60627
O2 + 2 H+ + Gluconapin + Donor-H2 <=> H2O + Sulfur-Acceptors + (R)-2-hydroxy-but3-enyl-glucosinolate
  60628, rxn54902; Rhea 60628, 60629, 60630, 60631; not balanced as written (CI:-2)
NAD + 4-Oxoretinol <=> NADH + H+ + all-trans-4-oxoretinal
  60632, rxn54903; dG'0 6.9 +/- 0.3 kcal/mol (eQuilibrator); Rhea 60632, 60633, 60634, 60635
N-(dodecanoyl)-sphing-4-enine-1-phosphocholine <=> Choline + N-dodecanoyl-sphing-4-enine-1,3-cyclic phosphate
  60636, rxn54904; Rhea 60636, 60637, 60638, 60639
3-phosphoadenylylsulfate + Androsterone <=> Adenosine 3-5-bisphosphate + H+ + 3alpha-sulfooxy-5alpha-androstan-17-one
  60644, rxn54905; MetaCyc RXN-20216; Rhea 60644, 60645, 60646, 60647
an N-(acyl)-sphingosylphosphoethanolamine <=> Aminoethanol + an N-(acyl)-sphingosyl-1,3-cyclic phosphate
  60648, rxn54906; Rhea 60648, 60649, 60650, 60651
an N-(acyl)-sphingosylphosphocholine <=> Choline + an N-(acyl)-sphingosyl-1,3-cyclic phosphate
  60652, rxn54907; Rhea 60652, 60653, 60654, 60655
1-Palmitoylglycerophosphocholine <=> Choline + 1-hexadecanoyl-sn-glycero-2,3-cyclic phosphate
  60656, rxn54908; Rhea 60656, 60657, 60658, 60659
NAD + (R,R)-chrysanthemol <=> NADH + H+ + (1R,3R)-chrysanthemal
  60668, rxn54909; dG'0 6.9 +/- 0.3 kcal/mol (eQuilibrator); MetaCyc RXN-20922; Rhea 60668, 60669, 60670, 60671
H2O + NADP + artemisinic aldehyde => NADPH + 2 H+ + artemisinate
  60680, rxn54910; dG'0 -8.6 +/- 0.4 kcal/mol (eQuilibrator); Rhea 60680, 60681, 60682, 60683
H2O + NAD + (11R)-dihydroartemisinic aldehyde => NADH + 2 H+ + dihydroarteannuic acid
  60688, rxn54911; dG'0 -8.6 +/- 0.4 kcal/mol (eQuilibrator); Rhea 60688, 60689, 60690, 60691
H2O + NADP + (E)-2-nonen-1-al => NADPH + 2 H+ + (E)-non-2-enoate
  60692, rxn54912; dG'0 -8.6 +/- 0.4 kcal/mol (eQuilibrator); Rhea 60692, 60693, 60694, 60695
H2O + Lavandulyl diphosphate => PPi + (R)-lavandulol
  60696, rxn54913; Rhea 60696, 60697, 60698, 60699
a 1-acyl-sn-glycero-3-phosphocholine <=> Choline + a 1-acyl-sn-glycero-2,3-cyclic phosphate
  60700, rxn54914; Rhea 60700, 60701, 60702, 60703
a 1-acyl-sn-glycero-3-phosphoethanolamine <=> Aminoethanol + a 1-acyl-sn-glycero-2,3-cyclic phosphate
  60704, rxn54915; Rhea 60704, 60705, 60706, 60707
H2O + NAD + (1R,3R)-chrysanthemal => NADH + 2 H+ + Chrysanthemic acid
  60708, rxn54916; dG'0 -8.6 +/- 0.4 kcal/mol (eQuilibrator); Rhea 60708, 60709, 60710, 60711
NAD + artemisinic alcohol <=> NADH + H+ + artemisinic aldehyde
  60712, rxn54917; dG'0 6.9 +/- 0.3 kcal/mol (eQuilibrator); Rhea 60712, 60713, 60714, 60715
H2O + NADP + (1R,3R)-chrysanthemal => NADPH + 2 H+ + Chrysanthemic acid
  60716, rxn54918; dG'0 -8.6 +/- 0.4 kcal/mol (eQuilibrator); Rhea 60716, 60717, 60718, 60719
H2O + NADP + (E)-hept-2-enal => NADPH + 2 H+ + (E)-hept-2-enoate
  60720, rxn54919; dG'0 -8.6 +/- 0.4 kcal/mol (eQuilibrator); Rhea 60720, 60721, 60722, 60723
H2O + NADP + citral => NADPH + 2 H+ + 3,7-dimethylocta-2,6-dienoate
  60728, rxn54920; dG'0 -8.6 +/- 0.4 kcal/mol (eQuilibrator); Rhea 60728, 60729, 60730, 60731
H2O + NADP + Perillaldehyde => NADPH + 2 H+ + Perillic acid
  60732, rxn54921; dG'0 -8.6 +/- 0.4 kcal/mol (eQuilibrator); Rhea 60732, 60733, 60734, 60735
H2O + NADP + (S)-(-)-Citronellal => NADPH + 2 H+ + (S)-(-)-3,7-dimethyl-6-octenoic acid
  60740, rxn54922; dG'0 -8.6 +/- 0.4 kcal/mol (eQuilibrator); Rhea 60740, 60741, 60742, 60743
(S)-pyrethrolone + (1R,3R)-pyrethroyl-CoA <=> CoA + Pyrethrin II
  60748, rxn54923; dG'0 0.2 +/- 0.6 kcal/mol (eQuilibrator); Rhea 60748, 60749, 60750, 60751
(1R,3R)-chrysanthemoyl CoA + (Z,S)-jasmololone <=> CoA + Jasmolin I
  60752, rxn54924; dG'0 0.2 +/- 0.6 kcal/mol (eQuilibrator); Rhea 60752, 60753, 60754, 60755
(1R,3R)-chrysanthemoyl CoA + (Z,S)-cinerolone <=> CoA + Cinerin I
  60756, rxn54925; dG'0 0.2 +/- 0.6 kcal/mol (eQuilibrator); Rhea 60756, 60757, 60758, 60759
(Z,S)-jasmololone + (1R,3R)-pyrethroyl-CoA <=> CoA + Jasmolin II
  60760, rxn54926; dG'0 0.2 +/- 0.6 kcal/mol (eQuilibrator); Rhea 60760, 60761, 60762, 60763
(Z,S)-cinerolone + (1R,3R)-pyrethroyl-CoA <=> CoA + Cinerin II
  60764, rxn54927; dG'0 0.2 +/- 0.6 kcal/mol (eQuilibrator); Rhea 60764, 60765, 60766, 60767
3 O2 + 3 2-Oxoglutarate + Gibberellin A12 => H2O + 3 CO2 + 3 Succinate + H+ + GA25
  60768, rxn54928; Rhea 60768, 60769, 60770, 60771
3 O2 + 2 2-Oxoglutarate + H+ + Gibberellin A12 => 2 H2O + 3 CO2 + 2 Succinate + gibberellin A9
  60772, rxn54929; Rhea 60772, 60773, 60774, 60775
O2 + H+ + Gibberellin A24 => H2O + CO2 + gibberellin A9
  60788, rxn54930; Rhea 60788, 60789, 60790, 60791
3 O2 + 3 2-Oxoglutarate + Gibberellin A53 => H2O + 3 CO2 + 3 Succinate + H+ + GA17
  60792, rxn54931; Rhea 60792, 60793, 60794, 60795
3 O2 + 2 2-Oxoglutarate + H+ + Gibberellin A53 => 2 H2O + 3 CO2 + 2 Succinate + gibberellin A20
  60796, rxn54932; Rhea 60796, 60797, 60798, 60799
O2 + H+ + Gibberellin 19 => H2O + CO2 + gibberellin A20
  60808, rxn54933; Rhea 60808, 60809, 60810, 60811
O2 + 2-Oxoglutarate + Gibberellin A12 aldehyde => CO2 + Succinate + H+ + Gibberellin A12
  60812, rxn54934; Rhea 60812, 60813, 60814, 60815
O2 + 2-Oxoglutarate + Gibberellin A14 aldehyde => CO2 + Succinate + H+ + Gibberellin A14
  60816, rxn54935; Rhea 60816, 60817, 60818, 60819
H2O + NADPH => Adenosine 3-5-bisphosphate + 2 H+ + NMNH
  60820, rxn54936; Rhea 60820, 60821, 60822, 60823
H2O + Ap2A => 2 AMP + 2 H+
  60824, rxn54937; dG'0 -7.9 +/- 1.8 kcal/mol (dGPredictor); Rhea 60824, 60825, 60826, 60827
H2O + a 5'-end triphospho-adenosine in mRNA <=> Phosphate + H+ + a 5'-end diphospho-adenosine in mRNA
  60828, rxn54938; Rhea 60828, 60829, 60830, 60831; not balanced as written (CPDFORMERROR)
H2O + a 5'-end triphospho-guanosine in mRNA <=> Phosphate + H+ + a 5'-end diphospho-guanosine in mRNA
  60832, rxn54939; Rhea 60832, 60833, 60834, 60835; not balanced as written (CPDFORMERROR)
GTP + H+ + a 5'-end diphospho-adenosine in mRNA <=> PPi + a 5'-end (5'-triphosphoguanosine)-adenosine in mRNA
  60836, rxn54940; Rhea 60836, 60837, 60838, 60839; not balanced as written (CPDFORMERROR)
2 H+ + N(epsilon)-GMP-L-lysyl-[protein] + a 5'-end diphospho-adenosine in mRNA <=> a 5'-end (5'-triphosphoguanosine)-adenosine in mRNA + L-lysyl-[protein]
  60840, rxn54941; Rhea 60840, 60841, 60842, 60843; not balanced as written (CPDFORMERROR)
GTP + H+ + a 5'-end diphospho-guanosine in mRNA <=> PPi + a 5'-end (5'-triphosphoguanosine)-guanosine in mRNA
  60844, rxn54942; Rhea 60844, 60845, 60846, 60847; not balanced as written (CPDFORMERROR)
2 H+ + N(epsilon)-GMP-L-lysyl-[protein] + a 5'-end diphospho-guanosine in mRNA <=> a 5'-end (5'-triphosphoguanosine)-guanosine in mRNA + L-lysyl-[protein]
  60848, rxn54943; Rhea 60848, 60849, 60850, 60851; not balanced as written (CPDFORMERROR)
S-Adenosyl-L-methionine + a 5'-end (5'-triphosphoguanosine)-adenosine in mRNA <=> S-Adenosyl-homocysteine + a 5'-end (N(7)-methyl 5'-triphosphoguanosine)-adenosine in mRNA
  60852, rxn54944; Rhea 60852, 60853, 60854, 60855; not balanced as written (CPDFORMERROR)
S-Adenosyl-L-methionine + a 5'-end (5'-triphosphoguanosine)-guanosine in mRNA <=> S-Adenosyl-homocysteine + a 5'-end (N(7)-methyl 5'-triphosphoguanosine)-guanosine in mRNA
  60856, rxn54945; Rhea 60856, 60857, 60858, 60859; not balanced as written (CPDFORMERROR)
S-Adenosyl-L-methionine + a 5'-end (N(7)-methyl 5'-triphosphoguanosine)-adenosine in mRNA <=> S-Adenosyl-homocysteine + H+ + a 5'-end (N(7)-methyl 5'-triphosphoguanosine)-(2'-O-methyl-adenosine) in mRNA
  60860, rxn54946; Rhea 60860, 60861, 60862, 60863; not balanced as written (CPDFORMERROR)
S-Adenosyl-L-methionine + a 5'-end (N(7)-methyl 5'-triphosphoguanosine)-guanosine in mRNA <=> S-Adenosyl-homocysteine + H+ + a 5'-end (N(7)-methyl 5'-triphosphoguanosine)-(2'-O-methyl-guanosine) in mRNA
  60864, rxn54947; Rhea 60864, 60865, 60866, 60867; not balanced as written (CPDFORMERROR)
H2O + a 5'-end (N(7)-methyl 5'-triphosphoguanosine)-adenosine in mRNA <=> 2 H+ + 7-Methylguanosine 5'-diphosphate + a 5'-end phospho-adenosine in mRNA
  60868, rxn54948; Rhea 60868, 60869, 60870, 60871; not balanced as written (CPDFORMERROR)
H2O + a 5'-end (N(7)-methyl 5'-triphosphoguanosine)-guanosine in mRNA <=> 2 H+ + 7-Methylguanosine 5'-diphosphate + a 5'-end phospho-guanosine in mRNA
  60872, rxn54949; Rhea 60872, 60873, 60874, 60875; not balanced as written (CPDFORMERROR)
H2O + a 5'-end NAD(+)-phospho-ribonucleoside in mRNA <=> 2 H+ + Nicotinamide ribonucleotide + a 5'-end phospho-adenosine-phospho-ribonucleoside in mRNA
  60876, rxn54950; Rhea 60876, 60877, 60878, 60879; not balanced as written (CPDFORMERROR)
H2O + a 5'-end NAD(+)-phospho-ribonucleoside in mRNA <=> NAD + H+ + a 5'-end phospho-ribonucleoside in mRNA
  60880, rxn54951; Rhea 60880, 60881, 60882, 60883; not balanced as written (CPDFORMERROR)
H2O + a 5'-end (N(7)-methyl 5'-triphosphoguanosine)-adenosine-phospho-ribonucleoside in mRNA <=> H+ + (N(7)-methyl 5'-triphospho-guanosine)-adenosine + a 5'-end phospho-ribonucleoside in mRNA
  60884, rxn54952; Rhea 60884, 60885, 60886, 60887; not balanced as written (CPDFORMERROR)
H2O + a 5'-end (N(7)-methyl 5'-triphosphoguanosine)-guanosine-phospho-ribonucleoside in mRNA <=> H+ + (N(7)-methyl 5'-triphospho-guanosine)-guanosine + a 5'-end phospho-ribonucleoside in mRNA
  60888, rxn54953; Rhea 60888, 60889, 60890, 60891; not balanced as written (CPDFORMERROR)
H2O + a 5'-end NAD(+)-phospho-ribonucleoside in snoRNA <=> NAD + H+ + a 5'-end phospho-ribonucleoside in snoRNA
  60892, rxn54954; Rhea 60892, 60893, 60894, 60895; not balanced as written (CPDFORMERROR)
S-Adenosyl-L-methionine + a cytidine in RNA <=> S-Adenosyl-homocysteine + H+ + an N(3)-methylcytidine in RNA
  60900, rxn54955; Rhea 60900, 60901, 60902, 60903; not balanced as written (CPDFORMERROR)
O2 + Linolenate => 13-hydroperoxy-(9Z,11E,15Z)-octadecatrienoate
  60904, rxn54956; Rhea 60904, 60905, 60906, 60907
S-Adenosyl-L-methionine + a cytidine in tRNA <=> S-Adenosyl-homocysteine + H+ + an N(3)-methylcytidine in tRNA
  60908, rxn54957; Rhea 60908, 60909, 60910, 60911; not balanced as written (CPDFORMERROR)
S-Adenosyl-L-methionine + cytidine(32) in tRNA(Arg)(CCU) <=> S-Adenosyl-homocysteine + H+ + N(3)-methylcytidine(32) in tRNA(Arg)(CCU)
  60912, rxn54958; Rhea 60912, 60913, 60914, 60915; not balanced as written (CPDFORMERROR)
S-Adenosyl-L-methionine + a cytidine in mRNA <=> S-Adenosyl-homocysteine + H+ + an N(3)-methylcytidine in mRNA
  60916, rxn54959; Rhea 60916, 60917, 60918, 60919; not balanced as written (CPDFORMERROR)
O2 + 2-Oxoglutarate + an N(3)-methylcytidine in mRNA <=> CO2 + Succinate + Formaldehyde + a cytidine in mRNA
  60920, rxn54960; Rhea 60920, 60921, 60922, 60923; not balanced as written (CPDFORMERROR)
O2 + 2-Oxoglutarate + N(6)-methyl-L-lysyl-[protein] <=> CO2 + Succinate + Formaldehyde + L-lysyl-[protein]
  60924, rxn54961; Rhea 60924, 60925, 60926, 60927; not balanced as written (CPDFORMERROR)
O2 + Oleate + reduced [NADPH--hemoprotein reductase] <=> H2O + H+ + (9Z)-17-hydroxyoctadec-9-enoate + oxidized [NADPH--hemoprotein reductase]
  60928, rxn54962; Rhea 60928, 60929, 60930, 60931; not balanced as written (CPDFORMERROR)
O2 + Linoleate + reduced [NADPH--hemoprotein reductase] <=> H2O + H+ + 17-hydroxy-(9Z,12Z)-octadecadienoate + oxidized [NADPH--hemoprotein reductase]
  60932, rxn54963; Rhea 60932, 60933, 60934, 60935; not balanced as written (CPDFORMERROR)
O2 + an (omega-1)-ethyl fatty acid + reduced [NADPH--hemoprotein reductase] <=> H2O + H+ + an (omega-1)-hydroxy-long-chain fatty acid + oxidized [NADPH--hemoprotein reductase]
  60936, rxn54964; Rhea 60936, 60937, 60938, 60939; not balanced as written (CPDFORMERROR)
O2 + Palmitoleic acid + reduced [NADPH--hemoprotein reductase] <=> H2O + H+ + (9Z)-16-hydroxyhexadec-9-enoate + oxidized [NADPH--hemoprotein reductase]
  60940, rxn54965; Rhea 60940, 60941, 60942, 60943; not balanced as written (CPDFORMERROR)
UDP-glucose + (9Z)-17-hydroxyoctadec-9-enoate <=> UDP + H+ + (9Z)-17-hydroxyoctadec-9-enoate 17-O-beta-D-glucoside
  60956, rxn54966; dG'0 -2.0 +/- 0.6 kcal/mol (eQuilibrator); Rhea 60956, 60957, 60958, 60959
UDP-glucose + 18-Hydroxyoleate <=> UDP + H+ + (9Z)-18-hydroxyoctadec-9-enoate 18-O-beta-D-glucoside
  60960, rxn54967; dG'0 -3.0 +/- 0.6 kcal/mol (eQuilibrator); Rhea 60960, 60961, 60962, 60963
UDP-glucose + (9Z)-17-hydroxyoctadec-9-enoate 17-O-beta-D-glucoside <=> UDP + H+ + (9Z)-17-hydroxyoctadec-9-enoate 17-O-sophoroside
  60964, rxn54968; dG'0 -1.4 +/- 0.6 kcal/mol (eQuilibrator); Rhea 60964, 60965, 60966, 60967
NAD + (E)-4-hydroxynon-2-en-1-ol <=> NADH + H+ + 4-hydroxy-2-nonenal
  60976, rxn54969; dG'0 6.9 +/- 0.3 kcal/mol (eQuilibrator); Rhea 60976, 60977, 60978, 60979
NAD + 12-Hydroxydodecanoic acid <=> NADH + H+ + 12-oxododecanoate
  60980, rxn54970; dG'0 6.9 +/- 0.3 kcal/mol (eQuilibrator); Rhea 60980, 60981, 60982, 60983
NAD + 16-Hydroxypalmitate <=> NADH + H+ + 16-Oxo-palmitate
  60984, rxn54971; dG'0 6.9 +/- 0.3 kcal/mol (eQuilibrator); Rhea 60984, 60985, 60986, 60987
H2O + O2 + L-Leucine => NH3 + H2O2 + 4MOP
  60996, rxn54972; dG'0 -23.0 +/- 1.2 kcal/mol (Group contribution); Rhea 60996, 60997, 60998, 60999
H2O + S-Adenosyl-L-methionine + Acetyl-CoA + uridine(34) in tRNA <=> CoA + L-Methionine + 2 H+ + 5'-Deoxyadenosine + carboxymethyluridine(34) in tRNA
  61020, rxn54973; Rhea 61020, 61021, 61022, 61023; not balanced as written (CPDFORMERROR)
Itaconate + L-cysteinyl-[protein] <=> S-(2,3-dicarboxypropyl)-L-cysteinyl-[protein]
  61028, rxn54974; Rhea 61028, 61029, 61030, 61031; not balanced as written (CPDFORMERROR)
O2 + (+)-vincadifformine + reduced [NADPH--hemoprotein reductase] <=> H2O + H+ + (+)-minovincinine + oxidized [NADPH--hemoprotein reductase]
  61040, rxn54975; Rhea 61040, 61041, 61042, 61043; not balanced as written (CPDFORMERROR)
O2 + Tabersonine + reduced [NADPH--hemoprotein reductase] <=> H2O + H+ + (-)-(R)-19-hydroxytabersonine + oxidized [NADPH--hemoprotein reductase]
  61044, rxn54976; Rhea 61044, 61045, 61046, 61047; not balanced as written (CPDFORMERROR)
O2 + lochnericine + reduced [NADPH--hemoprotein reductase] <=> H2O + H+ + horhammericine + oxidized [NADPH--hemoprotein reductase]
  61048, rxn54977; Rhea 61048, 61049, 61050, 61051; not balanced as written (CPDFORMERROR)
O2 + (-)-vincadifformine + reduced [NADPH--hemoprotein reductase] <=> H2O + H+ + (-)-minovincinine + oxidized [NADPH--hemoprotein reductase]
  61052, rxn54978; Rhea 61052, 61053, 61054, 61055; not balanced as written (CPDFORMERROR)
O2 + Tabersonine + reduced [NADPH--hemoprotein reductase] <=> H2O + H+ + lochnericine + oxidized [NADPH--hemoprotein reductase]
  61056, rxn54979; Rhea 61056, 61057, 61058, 61059; not balanced as written (CPDFORMERROR)
UDP-D-galactopyranose + beta-D-GlcNAc-(1->3)-beta-D-Gal-(1->4)-beta-D-Glc-(1<->1)-ceramide <=> UDP + H+ + a neolactoside nLc4Cer
  61060, rxn54980; Rhea 61060, 61061, 61062, 61063
UDP-N-acetylglucosamine + beta-D-galactosyl-(1->4)-beta-D-glucosyl-(1<->1)-ceramide <=> UDP + H+ + beta-D-GlcNAc-(1->3)-beta-D-Gal-(1->4)-beta-D-Glc-(1<->1)-ceramide
  61064, rxn54981; Rhea 61064, 61065, 61066, 61067
Acetyl-CoA + horhammericine <=> CoA + 19-O-acetylhorhammericine
  61068, rxn54982; Rhea 61068, 61069, 61070, 61071
Acetyl-CoA + (-)-(R)-19-hydroxytabersonine <=> CoA + (-)-(R)-19-O-acetyltabersonine
  61072, rxn54983; Rhea 61072, 61073, 61074, 61075
Acetyl-CoA + (-)-minovincinine <=> CoA + (-)-echitovenine
  61076, rxn54984; Rhea 61076, 61077, 61078, 61079
Acetyl-CoA + (+)-minovincinine <=> CoA + (+)-echitovenine
  61080, rxn54985; Rhea 61080, 61081, 61082, 61083
O2 + Naringenin + reduced [NADPH--hemoprotein reductase] <=> H2O + H+ + Eriodictyol + oxidized [NADPH--hemoprotein reductase]
  61096, rxn54986; Rhea 61096, 61097, 61098, 61099; not balanced as written (CPDFORMERROR)
O2 + Eriodictyol + reduced [NADPH--hemoprotein reductase] <=> H2O + H+ + Dihydrotricetin + oxidized [NADPH--hemoprotein reductase]
  61100, rxn54987; Rhea 61100, 61101, 61102, 61103; not balanced as written (CPDFORMERROR)
2 O2 + Naringenin + 2 reduced [NADPH--hemoprotein reductase] <=> 2 H2O + 2 H+ + Dihydrotricetin + 2 oxidized [NADPH--hemoprotein reductase]
  61104, rxn54988; Rhea 61104, 61105, 61106, 61107; not balanced as written (CPDFORMERROR)
2 O2 + Aromadendrin + 2 reduced [NADPH--hemoprotein reductase] <=> 2 H2O + 2 H+ + Ampelopsin + 2 oxidized [NADPH--hemoprotein reductase]
  61108, rxn54989; Rhea 61108, 61109, 61110, 61111; not balanced as written (CPDFORMERROR)
O2 + Aromadendrin + reduced [NADPH--hemoprotein reductase] <=> H2O + H+ + Taxifolin + oxidized [NADPH--hemoprotein reductase]
  61112, rxn54990; Rhea 61112, 61113, 61114, 61115; not balanced as written (CPDFORMERROR)
O2 + Taxifolin + reduced [NADPH--hemoprotein reductase] <=> H2O + H+ + Ampelopsin + oxidized [NADPH--hemoprotein reductase]
  61116, rxn54991; Rhea 61116, 61117, 61118, 61119; not balanced as written (CPDFORMERROR)
2 O2 + Kaempferol + 2 reduced [NADPH--hemoprotein reductase] <=> 2 H2O + 2 H+ + Myricetin + 2 oxidized [NADPH--hemoprotein reductase]
  61120, rxn54992; Rhea 61120, 61121, 61122, 61123; not balanced as written (CPDFORMERROR)
O2 + Kaempferol + reduced [NADPH--hemoprotein reductase] <=> H2O + H+ + Quercetin + oxidized [NADPH--hemoprotein reductase]
  61124, rxn54993; Rhea 61124, 61125, 61126, 61127; not balanced as written (CPDFORMERROR)
O2 + Quercetin + reduced [NADPH--hemoprotein reductase] <=> H2O + H+ + Myricetin + oxidized [NADPH--hemoprotein reductase]
  61128, rxn54994; Rhea 61128, 61129, 61130, 61131; not balanced as written (CPDFORMERROR)
UDP-L-rhamnose + Myricetin => UDP + H+ + Myricitrin
  61144, rxn54995; dG'0 -19.0 +/- 0.4 kcal/mol (eQuilibrator); Rhea 61144, 61145, 61146, 61147
UDP-glucose + Myricitrin <=> UDP + H+ + myricetin 3-O-[beta-D-glucosyl-(1->2)-alpha-L-rhamnoside]
  61148, rxn54996; dG'0 -1.0 +/- 0.6 kcal/mol (eQuilibrator); Rhea 61148, 61149, 61150, 61151
Caffeoyl-CoA + myricetin 3-O-[beta-D-glucosyl-(1->2)-alpha-L-rhamnoside] <=> CoA + myricetin 3-O-[(6-O-(E)-caffeoyl-beta-D-glucosyl)-(1->2)-alpha-L-rhamnoside]
  61152, rxn54997; dG'0 -2.5 +/- 0.6 kcal/mol (eQuilibrator); Rhea 61152, 61153, 61154, 61155
GTP + Dephospho-CoA <=> CoA + GDP + H+
  61156, rxn54998; MetaCyc RXN-22912; Rhea 61156, 61157, 61158, 61159
UDP-glucose + myricetin 3-O-beta-D-glucoside <=> UDP + H+ + myricetin 3-O-beta-D-glucosyl-(1->2)-beta-D-glucoside
  61172, rxn54999; dG'0 -1.2 +/- 0.6 kcal/mol (eQuilibrator); Rhea 61172, 61173, 61174, 61175
Caffeoyl-CoA + QUOSP <=> CoA + quercetin 3-O-[(6-O-[(E)-caffeoyl]-beta-D-glucosyl)-(1->2)-beta-D-glucoside]
  61176, rxn55000; dG'0 -2.3 +/- 0.6 kcal/mol (eQuilibrator); Rhea 61176, 61177, 61178, 61179
Quercitrin + UDP-L-rhamnose <=> UDP + quercetin 3,7-bis-O-alpha-L-rhamnoside
  61184, rxn55001; Rhea 61184, 61185, 61186, 61187
UDP-L-rhamnose + glucosyl 3-quercetin <=> UDP + quercetin 3-O-beta-D-glucoside-7-O-alpha-L-rhamnoside
  61188, rxn55002; Rhea 61188, 61189, 61190, 61191
4-Coumaroyl-CoA + myricetin 3-O-[beta-D-glucosyl-(1->2)-alpha-L-rhamnoside] <=> CoA + myricetin 3-O-[(6-O-(E)-4-coumaroyl-beta-D-glucosyl)-(1->2)-alpha-L-rhamnoside]
  61192, rxn55003; dG'0 -1.3 +/- 0.6 kcal/mol (eQuilibrator); Rhea 61192, 61193, 61194, 61195
Feruloyl-CoA + myricetin 3-O-[beta-D-glucosyl-(1->2)-alpha-L-rhamnoside] <=> CoA + myricetin 3-O-[(6-O-[(E)-feruloyl]-beta-D-glucosyl)-(1->2)-alpha-L-rhamnoside]
  61196, rxn55004; dG'0 -1.3 +/- 0.6 kcal/mol (eQuilibrator); Rhea 61196, 61197, 61198, 61199
Acetyl-CoA + myricetin 3-O-[beta-D-glucosyl-(1->2)-alpha-L-rhamnoside] <=> CoA + myricetin 3-O-[(6-O-acetyl-beta-D-glucosyl)-(1->2)-alpha-L-rhamnoside]
  61200, rxn55005; dG'0 0.1 +/- 0.6 kcal/mol (eQuilibrator); Rhea 61200, 61201, 61202, 61203
2-Oxopropanal + L-Arginyl-protein + L-cysteinyl-[protein] <=> 2 H2O + H+ + N(5)-[4-(S-L-cysteinyl-[protein])-5-methyl-1H-imidazol-2-yl]-L-ornithinyl-[protein]
  61204, rxn55006; Rhea 61204, 61205, 61206, 61207; not balanced as written (CPDFORMERROR)
8-nitro-cGMP + L-cysteinyl-[protein] <=> H+ + Nitrite + S-(guanosine 3',5'-cyclic phosphate)-L-cysteinyl-[protein]
  61208, rxn55007; Rhea 61208, 61209, 61210, 61211; not balanced as written (CPDFORMERROR)
Inositol 3-phosphate + 1,2-di-(9Z-octadecenoyl)-sn-glycero-3-cytidine-5'-diphosphate <=> CMP + H+ + 1,2-di-(9Z-octadecenoyl)-sn-glycero-3-phospho-(1D-myo-inositol-3-phosphate)
  61216, rxn55008; Rhea 61216, 61217, 61218, 61219
Inositol 3-phosphate + CDP-1,2-dipalmitoylglycerol <=> CMP + H+ + 1,2-dihexadecanoyl-sn-glycero-3-phospho-(1D-myo-inositol-3-phosphate)
  61220, rxn55009; Rhea 61220, 61221, 61222, 61223
H2O + O2 + L-Asparagine => NH3 + H2O2 + 2-Oxosuccinamate
  61224, rxn55010; Rhea 61224, 61225, 61226, 61227
H2O + O2 + L-Histidine => NH3 + H2O2 + Imidazole pyruvate
  61228, rxn55011; Rhea 61228, 61229, 61230, 61231
H2O + O2 + L-Valine => NH3 + H2O2 + 3-Methyl-2-oxobutanoate
  61252, rxn55012; dG'0 -23.0 +/- 1.2 kcal/mol (Group contribution); Rhea 61252, 61253, 61254, 61255
H2O + O2 + L-Cysteine => NH3 + H2O2 + Mercaptopyruvate
  61256, rxn55013; Rhea 61256, 61257, 61258, 61259
H2O + O2 + L-Glutamine => NH3 + H2O2 + 2-Oxoglutaramate
  61260, rxn55014; Rhea 61260, 61261, 61262, 61263
H2O + O2 + L-Norleucine => NH3 + H2O2 + 2-Oxohexanoate
  61268, rxn55015; dG'0 -23.0 +/- 1.1 kcal/mol (Group contribution); Rhea 61268, 61269, 61270, 61271
H2O + O2 + L-Norvaline => NH3 + H2O2 + 2-Oxovalerate
  61272, rxn55016; dG'0 -23.0 +/- 1.0 kcal/mol (Group contribution); Rhea 61272, 61273, 61274, 61275
H2O + O2 + Ornithine => NH3 + H2O2 + 2-Oxo-5-aminovalerate
  61276, rxn55017; Rhea 61276, 61277, 61278, 61279
H2O + O2 + GABA => NH3 + H2O2 + 4-Oxobutanoate
  61280, rxn55018; dG'0 -24.0 +/- 0.9 kcal/mol (Group contribution); Rhea 61280, 61281, 61282, 61283
H2O + O2 + L-Cystine => NH3 + H2O2 + (2R)-2-amino-2-carboxylatoethyl-disulfanyl-oxopropanoate
  61284, rxn55019; Rhea 61284, 61285, 61286, 61287
ATP + 5'-deoxyribose <=> ADP + H+ + 5-Deoxyribose-1-phosphate
  61288, rxn55020; dG'0 -1.1 +/- 0.4 kcal/mol (eQuilibrator); MetaCyc RXN-21317; Rhea 61288, 61289, 61290, 61291
NAD + Pantoate <=> NADH + H+ + 2-Dehydropantoate
  61292, rxn55021; dG'0 3.9 +/- 2.1 kcal/mol (dGPredictor); Rhea 61292, 61293, 61294, 61295
5-Deoxyribose-1-phosphate <=> 5-deoxy-D-ribulose 1-phosphate
  61296, rxn55022; dG'0 -1.6 +/- 0.3 kcal/mol (eQuilibrator); MetaCyc RXN-21315; Rhea 61296, 61297, 61298, 61299